Caption: Schematic representation of main sphingolipid metabolic pathway. SM: sphingomyelin; Cer: ceramide; A-SMase: acid sphingomyelinase; N-SMase: neutral sphingomyelinase; A-CDase: acid ceramidase; N-CDase: neutral ceramidase; SMS: sphingomyelin synthase; Sph: sphingosine; S1P: sphingosine-1-phosphate; SK: sphingosine kinase; dhCer: dihydroceramide; CerS: ceramide synthase; GluCer: glucosylceramide; GCS: glucosylceramide synthase; GT: glycosyltransferase; GSL: ganglioside; Ser: serine.
Paper: Sphingolipids and Brain Resident Macrophages in Neuroinflammation: An Emerging Aspect of Nervous System Pathology. Emma Assi, et al. Clin Dev Immunol. 2013;2013:309302. PMC3775448, Figure 1
Pathway figure: Schematic representation of main sphingolipid metabolic pathway
